Ociad1 (MGI:MGI:1915345)
GO-CAM causal activity model. Organism: Mus musculus.

Other statements:
- Ociad1 (located in mitochondrion) [PMID 18614015]